MNXR193919: reaction in the MetaNetX namespace

Reaction: FMNH2 + O2 = FMN-N5-peroxide + 2 H(+)
Mass and charge balanced.
Compounds:
- FMNH2 (MNXM1107623; chebi:57618), C17H21N4O9P, charge -2, SMILES CC1=C(C)C=C2C(=C1)NC1=C(NC(=O)NC1=O)N2C[C@H](O)[C@H](O)[C@H](O)COP(=O)([O-])[O-]
- O2 (MNXM735438; chebi:15379), O2, charge 0, SMILES O=O
- FMN-N5-peroxide (MNXM1132931; metacycM:CPD-24463), C17H19N4O11P, charge -4, SMILES CC1=C(C)C=C2C(=C1)N(C[C@H](O)[C@H](O)[C@H](O)COP(=O)([O-])[O-])C1=C(C(=O)NC(=O)[N-]1)N2O[O-]
- H(+) (MNXM1; mnx:PROTON), H, charge 1, SMILES [H+]

The same reaction in each source database:
- MetaCyc RXN-22443: FMNH2 + dioxygen => FMN-N5-peroxide + 2 H+
